Hyaluronan and proteoglycan link protein 3 (gene HAPLN3, UniProt Q96S86, HMDBP10900, locus 15q26.1)

Organism: Homo sapiens
Location: Secreted; extracellular space; extracellular matrix
General function: Involved in binding
Specific function: May function in hyaluronic acid binding
Domains: V-set (PF07686), Xlink (PF00193)

Associated metabolites:
Hyaluronic acid

Gene Ontology:
Function: binding; pattern binding; polysaccharide binding; glycosaminoglycan binding; hyaluronic acid binding
Process: cellular process; cell adhesion

References:
PMID 14702039, PMID 15489334, PMID 12975309, PMID 12663660